nitrogenase
Rhea reaction RHEA:21448

Enzyme classification: EC 1.18.6.1, nitrogenase
Equation: N2 + 8 reduced [2Fe-2S]-[ferredoxin] + 16 ATP + 16 H2O = H2 + 8 oxidized [2Fe-2S]-[ferredoxin] + 2 NH4(+) + 16 ADP + 16 phosphate + 6 H(+)
Left side:
- N2 [dinitrogen]: CHEBI:17997; formula N2, charge 0; SMILES N#N
- 8 x reduced [2Fe-2S]-[ferredoxin]: GENERIC:10001; reactive part [2Fe-2S](1+) (CHEBI:33738)
- 16 x ATP [ATP(4−)]: CHEBI:30616; formula C10H12N5O13P3, charge -4; SMILES Nc1ncnc2c1ncn2[C@@H]1O[C@H](COP(=O)([O-])OP(=O)([O-])OP(=O)([O-])[O-])[C@@H](O)[C@H]1O
- 16 x H2O [water]: CHEBI:15377; formula H2O, charge 0; SMILES O
Right side:
- H2 [dihydrogen]: CHEBI:18276; formula H2, charge 0; SMILES [H][H]
- 8 x oxidized [2Fe-2S]-[ferredoxin]: GENERIC:10000; reactive part [2Fe-2S](2+) (CHEBI:33737)
- 2 x NH4(+) [ammonium]: CHEBI:28938; formula H4N, charge 1; SMILES [NH4+]
- 16 x ADP [ADP(3−)]: CHEBI:456216; formula C10H12N5O10P2, charge -3; SMILES Nc1ncnc2c1ncn2[C@@H]1O[C@H](COP(=O)([O-])OP(=O)([O-])[O-])[C@@H](O)[C@H]1O
- 16 x phosphate [hydrogenphosphate]: CHEBI:43474; formula HO4P, charge -2; SMILES O=P([O-])([O-])O
- 6 x H(+) [hydron]: CHEBI:15378; formula H, charge 1; SMILES [H+]
Reaction SMILES (left to right): N#N.S1[Fe]S[Fe+]1.S1[Fe]S[Fe+]1.S1[Fe]S[Fe+]1.S1[Fe]S[Fe+]1.S1[Fe]S[Fe+]1.S1[Fe]S[Fe+]1.S1[Fe]S[Fe+]1.S1[Fe]S[Fe+]1.NC1=NC=NC2=C1N=CN2[C@@H]1O[C@H](COP(=O)([O-])OP(=O)([O-])OP(=O)([O-])[O-])[C@@H](O)[C@H]1O.NC1=NC=NC2=C1N=CN2[C@@H]1O[C@H](COP(=O)([O-])OP(=O)([O-])OP(=O)([O-])[O-])[C@@H](O)[C@H]1O.NC1=NC=NC2=C1N=CN2[C@@H]1O[C@H](COP(=O)([O-])OP(=O)([O-])OP(=O)([O-])[O-])[C@@H](O)[C@H]1O.NC1=NC=NC2=C1N=CN2[C@@H]1O[C@H](COP(=O)([O-])OP(=O)([O-])OP(=O)([O-])[O-])[C@@H](O)[C@H]1O.NC1=NC=NC2=C1N=CN2[C@@H]1O[C@H](COP(=O)([O-])OP(=O)([O-])OP(=O)([O-])[O-])[C@@H](O)[C@H]1O.NC1=NC=NC2=C1N=CN2[C@@H]1O[C@H](COP(=O)([O-])OP(=O)([O-])OP(=O)([O-])[O-])[C@@H](O)[C@H]1O.NC1=NC=NC2=C1N=CN2[C@@H]1O[C@H](COP(=O)([O-])OP(=O)([O-])OP(=O)([O-])[O-])[C@@H](O)[C@H]1O.NC1=NC=NC2=C1N=CN2[C@@H]1O[C@H](COP(=O)([O-])OP(=O)([O-])OP(=O)([O-])[O-])[C@@H](O)[C@H]1O.NC1=NC=NC2=C1N=CN2[C@@H]1O[C@H](COP(=O)([O-])OP(=O)([O-])OP(=O)([O-])[O-])[C@@H](O)[C@H]1O.NC1=NC=NC2=C1N=CN2[C@@H]1O[C@H](COP(=O)([O-])OP(=O)([O-])OP(=O)([O-])[O-])[C@@H](O)[C@H]1O.NC1=NC=NC2=C1N=CN2[C@@H]1O[C@H](COP(=O)([O-])OP(=O)([O-])OP(=O)([O-])[O-])[C@@H](O)[C@H]1O.NC1=NC=NC2=C1N=CN2[C@@H]1O[C@H](COP(=O)([O-])OP(=O)([O-])OP(=O)([O-])[O-])[C@@H](O)[C@H]1O.NC1=NC=NC2=C1N=CN2[C@@H]1O[C@H](COP(=O)([O-])OP(=O)([O-])OP(=O)([O-])[O-])[C@@H](O)[C@H]1O.NC1=NC=NC2=C1N=CN2[C@@H]1O[C@H](COP(=O)([O-])OP(=O)([O-])OP(=O)([O-])[O-])[C@@H](O)[C@H]1O.NC1=NC=NC2=C1N=CN2[C@@H]1O[C@H](COP(=O)([O-])OP(=O)([O-])OP(=O)([O-])[O-])[C@@H](O)[C@H]1O.NC1=NC=NC2=C1N=CN2[C@@H]1O[C@H](COP(=O)([O-])OP(=O)([O-])OP(=O)([O-])[O-])[C@@H](O)[C@H]1O.[H]O[H].[H]O[H].[H]O[H].[H]O[H].[H]O[H].[H]O[H].[H]O[H].[H]O[H].[H]O[H].[H]O[H].[H]O[H].[H]O[H].[H]O[H].[H]O[H].[H]O[H].[H]O[H]>>[H][H].S1[Fe+]S[Fe+]1.S1[Fe+]S[Fe+]1.S1[Fe+]S[Fe+]1.S1[Fe+]S[Fe+]1.S1[Fe+]S[Fe+]1.S1[Fe+]S[Fe+]1.S1[Fe+]S[Fe+]1.S1[Fe+]S[Fe+]1.[H][N+]([H])([H])[H].[H][N+]([H])([H])[H].NC1=NC=NC2=C1N=CN2[C@@H]1O[C@H](COP(=O)([O-])OP(=O)([O-])[O-])[C@@H](O)[C@H]1O.NC1=NC=NC2=C1N=CN2[C@@H]1O[C@H](COP(=O)([O-])OP(=O)([O-])[O-])[C@@H](O)[C@H]1O.NC1=NC=NC2=C1N=CN2[C@@H]1O[C@H](COP(=O)([O-])OP(=O)([O-])[O-])[C@@H](O)[C@H]1O.NC1=NC=NC2=C1N=CN2[C@@H]1O[C@H](COP(=O)([O-])OP(=O)([O-])[O-])[C@@H](O)[C@H]1O.NC1=NC=NC2=C1N=CN2[C@@H]1O[C@H](COP(=O)([O-])OP(=O)([O-])[O-])[C@@H](O)[C@H]1O.NC1=NC=NC2=C1N=CN2[C@@H]1O[C@H](COP(=O)([O-])OP(=O)([O-])[O-])[C@@H](O)[C@H]1O.NC1=NC=NC2=C1N=CN2[C@@H]1O[C@H](COP(=O)([O-])OP(=O)([O-])[O-])[C@@H](O)[C@H]1O.NC1=NC=NC2=C1N=CN2[C@@H]1O[C@H](COP(=O)([O-])OP(=O)([O-])[O-])[C@@H](O)[C@H]1O.NC1=NC=NC2=C1N=CN2[C@@H]1O[C@H](COP(=O)([O-])OP(=O)([O-])[O-])[C@@H](O)[C@H]1O.NC1=NC=NC2=C1N=CN2[C@@H]1O[C@H](COP(=O)([O-])OP(=O)([O-])[O-])[C@@H](O)[C@H]1O.NC1=NC=NC2=C1N=CN2[C@@H]1O[C@H](COP(=O)([O-])OP(=O)([O-])[O-])[C@@H](O)[C@H]1O.NC1=NC=NC2=C1N=CN2[C@@H]1O[C@H](COP(=O)([O-])OP(=O)([O-])[O-])[C@@H](O)[C@H]1O.NC1=NC=NC2=C1N=CN2[C@@H]1O[C@H](COP(=O)([O-])OP(=O)([O-])[O-])[C@@H](O)[C@H]1O.NC1=NC=NC2=C1N=CN2[C@@H]1O[C@H](COP(=O)([O-])OP(=O)([O-])[O-])[C@@H](O)[C@H]1O.NC1=NC=NC2=C1N=CN2[C@@H]1O[C@H](COP(=O)([O-])OP(=O)([O-])[O-])[C@@H](O)[C@H]1O.NC1=NC=NC2=C1N=CN2[C@@H]1O[C@H](COP(=O)([O-])OP(=O)([O-])[O-])[C@@H](O)[C@H]1O.O=P([O-])([O-])O.O=P([O-])([O-])O.O=P([O-])([O-])O.O=P([O-])([O-])O.O=P([O-])([O-])O.O=P([O-])([O-])O.O=P([O-])([O-])O.O=P([O-])([O-])O.O=P([O-])([O-])O.O=P([O-])([O-])O.O=P([O-])([O-])O.O=P([O-])([O-])O.O=P([O-])([O-])O.O=P([O-])([O-])O.O=P([O-])([O-])O.O=P([O-])([O-])O.[H+].[H+].[H+].[H+].[H+].[H+]
Status: approved, chemically balanced.
Gene Ontology function: GO:0016163 nitrogenase activity
Cross-references: MetaCyc NITROGENASE-RXN; KEGG R05185

Enzymes curated in Swiss-Prot (192 proteins, 109 organisms):
- Acidithiobacillus ferridurans: nifD, Nitrogenase molybdenum-iron protein alpha chain (P06662); nifK, Nitrogenase molybdenum-iron protein beta chain (P15052)
- Acidithiobacillus ferrooxidans (Thiobacillus ferrooxidans): nifH, Nitrogenase iron protein (P06661)
- Acidithiobacillus ferrooxidans (strain ATCC 23270 / DSM 14882 / CIP 104768 / NCIMB 8455) (Ferrobacillus ferrooxidans (strain ATCC 23270)): nifH, Nitrogenase iron protein (B7JA99; by sequence model)
- Acidithiobacillus ferrooxidans (strain ATCC 53993 / BNL-5-31) (Leptospirillum ferrooxidans (ATCC 53993)): nifH, Nitrogenase iron protein (B5ER76; by sequence model)
- Alcaligenes faecalis: nifH, Nitrogenase iron protein (Q44044); nifD, Nitrogenase molybdenum-iron protein alpha chain (Q44045)
- Alkaliphilus metalliredigens (strain QYMF): nifH, Nitrogenase iron protein (A6TTY3; by sequence model)
- Anabaena sp. (strain L31): nifD, Nitrogenase molybdenum-iron protein alpha chain (P33177); nifH, Nitrogenase iron protein (P33178)
- Azobacteroides pseudotrichonymphae genomovar. CFP2: nifH, Nitrogenase iron protein (B6YRI6; by sequence model)
- Azomonas macrocytogenes (Azotobacter macrocytogenes): anfG, Nitrogenase iron-iron protein delta chain (O68946)
- Azorhizobium caulinodans (strain ATCC 43989 / DSM 5975 / JCM 20966 / LMG 6465 / NBRC 14845 / NCIMB 13405 / ORS 571): nifH1, Nitrogenase iron protein 1 (P26251); nifH2, Nitrogenase iron protein 2 (P26252)
- Azorhizophilus paspali (Azotobacter paspali): anfG, Nitrogenase iron-iron protein delta chain (O68943); vnfK, Nitrogenase vanadium-iron protein beta chain (O68949); vnfD, Nitrogenase vanadium-iron protein alpha chain (O68953)
- Azospirillum brasilense: nifH, Nitrogenase iron protein (P17303); nifD, Nitrogenase molybdenum-iron protein alpha chain (P25313); nifK, Nitrogenase molybdenum-iron protein beta chain (P25314)
- Azotobacter chroococcum mcd 1: vnfH, Nitrogenase iron protein 2 (P06118); vnfD, Nitrogenase vanadium-iron protein alpha chain (P15332); vnfG, Nitrogenase vanadium-iron protein delta chain (P15333); vnfK, Nitrogenase vanadium-iron protein beta chain (P15334); nifH1, Nitrogenase iron protein 1 (P26248)
- Azotobacter salinestris: vnfG, Nitrogenase vanadium-iron protein delta chain (O68951); vnfK, Nitrogenase vanadium-iron protein beta chain (O68952); vnfD, Nitrogenase vanadium-iron protein alpha chain (O68954)
- Azotobacter vinelandii: nifH1, Nitrogenase iron protein 1 (P00459); nifD, Nitrogenase molybdenum-iron protein alpha chain (P07328); nifK, Nitrogenase molybdenum-iron protein beta chain (P07329); vnfH, Nitrogenase iron protein 2 (P15335); anfD, Nitrogenase iron-iron protein alpha chain (P16266); anfK, Nitrogenase iron-iron protein beta chain (P16267); anfG, Nitrogenase iron-iron protein delta chain (P16268); anfH, Nitrogenase iron protein 3 (P16269); vnfD, Nitrogenase vanadium-iron protein alpha chain (P16855); vnfK, Nitrogenase vanadium-iron protein beta chain (P16856); vnfG, Nitrogenase vanadium-iron protein delta chain (P16857)
- Bradyrhizobium diazoefficiens (strain JCM 10833 / BCRC 13528 / IAM 13628 / NBRC 14792 / USDA 110): nifH, Nitrogenase iron protein (P06117); nifD, Nitrogenase molybdenum-iron protein alpha chain (P06121); nifK, Nitrogenase molybdenum-iron protein beta chain (P20621)
- Bradyrhizobium sp. (strain ANU 289): nifH, Nitrogenase iron protein (P00463); nifD, Nitrogenase molybdenum-iron protein alpha chain (P06120); nifK, Nitrogenase molybdenum-iron protein beta chain (P06122)
- Cereibacter sphaeroides (Rhodobacter sphaeroides): nifH, Nitrogenase iron protein (O31183)
- Cereibacter sphaeroides (strain ATCC 17023 / DSM 158 / JCM 6121 / CCUG 31486 / LMG 2827 / NBRC 12203 / NCIMB 8253 / ATH 2.4.1.) (Rhodobacter sphaeroides): nifH, Nitrogenase iron protein (Q3J0H1; by sequence model)
- Cereibacter sphaeroides (strain ATCC 17029 / ATH 2.4.9) (Rhodobacter sphaeroides): nifH, Nitrogenase iron protein (A3PLS9; by sequence model)
- Chlorobaculum parvum (strain DSM 263 / NCIMB 8327) (Chlorobium vibrioforme subsp. thiosulfatophilum): nifH, Nitrogenase iron protein (B3QQ12; by sequence model)
- Chlorobaculum tepidum (strain ATCC 49652 / DSM 12025 / NBRC 103806 / TLS) (Chlorobium tepidum): nifH, Nitrogenase iron protein (Q8KC92; by sequence model)
- Chlorobium chlorochromatii (strain CaD3): nifH, Nitrogenase iron protein (Q3AR70; by sequence model)
- Chlorobium limicola (strain DSM 245 / NBRC 103803 / 6330): nifH, Nitrogenase iron protein (B3EH88; by sequence model)
- Chlorobium luteolum (strain DSM 273 / BCRC 81028 / 2530) (Pelodictyon luteolum): nifH, Nitrogenase iron protein (Q3B2P6; by sequence model)
- Chlorobium phaeobacteroides (strain BS1): nifH, Nitrogenase iron protein (B3EL81; by sequence model)
- Chlorobium phaeobacteroides (strain DSM 266 / SMG 266 / 2430): nifH, Nitrogenase iron protein (A1BEH0; by sequence model)
- Chlorobium phaeovibrioides (strain DSM 265 / 1930) (Prosthecochloris vibrioformis (strain DSM 265)): nifH, Nitrogenase iron protein (A4SFU6; by sequence model)
- Clostridium acetobutylicum (strain ATCC 824 / DSM 792 / JCM 1419 / IAM 19013 / LMG 5710 / NBRC 13948 / NRRL B-527 / VKM B-1787 / 2291 / W): nifH, Nitrogenase iron protein (Q97ME5; by sequence model)
- Clostridium pasteurianum: nifH1, Nitrogenase iron protein 1 (P00456); nifD, Nitrogenase molybdenum-iron protein alpha chain (P00467); nifH2, Nitrogenase iron protein 2 (P09552); nifH3, Nitrogenase iron protein 3 (P09553); nifH5, Nitrogenase iron protein 5 (P09554); nifH6, Nitrogenase iron protein 6 (P09555); nifK, Nitrogenase molybdenum-iron protein beta chain (P11347); nifH4, Nitrogenase iron protein 4 (P22548); anfG, Nitrogenase iron-iron protein delta chain (Q46244)
- Crocosphaera subtropica (strain ATCC 51142 / BH68) (Cyanothece sp. (strain ATCC 51142)): nifH, Nitrogenase iron protein (O07641); nifD, Nitrogenase molybdenum-iron protein alpha chain (O07642); nifK, Nitrogenase molybdenum-iron protein beta chain (O07643)
- Cyanothece sp. (strain PCC 7425 / ATCC 29141): nifH, Nitrogenase iron protein (B8HWE3; by sequence model)
- Dechloromonas aromatica (strain RCB): nifH, Nitrogenase iron protein (Q47G67; by sequence model)
- Dehalococcoides mccartyi (strain ATCC BAA-2266 / KCTC 15142 / 195) (Dehalococcoides ethenogenes (strain 195)): nifH, Nitrogenase iron protein (Q3Z7C7; by sequence model)
- Desmonostoc muscorum (Nostoc muscorum): nifH, Nitrogenase iron protein (Q09158)
- Desulfatibacillum aliphaticivorans: nifH, Nitrogenase iron protein (B8FAC4; by sequence model)
- Desulforamulus reducens (strain ATCC BAA-1160 / DSM 100696 / MI-1) (Desulfotomaculum reducens): nifH, Nitrogenase iron protein (A4J8C2; by sequence model)
- Desulforapulum autotrophicum (strain ATCC 43914 / DSM 3382 / VKM B-1955 / HRM2) (Desulfobacterium autotrophicum): nifH, Nitrogenase iron protein (C0QKK8; by sequence model)
- Desulforudis audaxviator (strain MP104C): nifH, Nitrogenase iron protein (B1I0Y8; by sequence model)
- Enterobacter agglomerans (Erwinia herbicola) (Pantoea agglomerans): nifH, Nitrogenase iron protein (P26249)
- Frankia alni: nifH, Nitrogenase iron protein (P08925); nifD, Nitrogenase molybdenum-iron protein alpha chain (Q02452); nifK, Nitrogenase molybdenum-iron protein beta chain (Q57118)
- Frankia casuarinae (strain DSM 45818 / CECT 9043 / HFP020203 / CcI3): nifH, Nitrogenase iron protein (Q2J4F8; by sequence model)
- Frankia sp. (strain EuIK1): nifH, Nitrogenase iron protein (Q47922)
- Frankia sp. (strain FaC1): nifH, Nitrogenase iron protein (P46034)
- Gloeothece citriformis (strain PCC 7424) (Cyanothece sp. (strain PCC 7424)): nifH, Nitrogenase iron protein (B7KG76; by sequence model)
- Gluconacetobacter diazotrophicus (strain ATCC 49037 / DSM 5601 / CCUG 37298 / CIP 103539 / LMG 7603 / PAl5): nifH, Nitrogenase iron protein (Q9ZIE4)
- Heliomicrobium gestii (Heliobacterium gestii): anfD, Nitrogenase iron-iron protein alpha chain (O68955)
- Herbaspirillum seropedicae: nifH, Nitrogenase iron protein (P77873); nifD, Nitrogenase molybdenum-iron protein alpha chain (P77874); nifK, Nitrogenase molybdenum-iron protein beta chain (P77875)
- Klebsiella pneumoniae: nifH, Nitrogenase iron protein (P00458); nifD, Nitrogenase molybdenum-iron protein alpha chain (P00466); nifK, Nitrogenase molybdenum-iron protein beta chain (P09772)
- Klebsiella variicola (strain 342) (Klebsiella pneumoniae): nifH, Nitrogenase iron protein (B5XPH2; by sequence model)
- Leptolyngbya boryana (Plectonema boryanum): nifD, Nitrogenase molybdenum-iron protein alpha chain (Q00239); nifH, Nitrogenase iron protein (Q00240)
- Magnetococcus marinus (strain ATCC BAA-1437 / JCM 17883 / MC-1): nifH, Nitrogenase iron protein (A0L6X0; by sequence model)
- Maridesulfovibrio salexigens (strain ATCC 14822 / DSM 2638 / NCIMB 8403 / VKM B-1763) (Desulfovibrio salexigens): nifH, Nitrogenase iron protein (C6BX34; by sequence model)
- Mastigocladus laminosus (Fischerella sp.): nifH1, Nitrogenase iron protein 1 (Q47917); nifH2, Nitrogenase iron protein 2 (Q47921)
- Megalodesulfovibrio gigas (Desulfovibrio gigas): nifH, Nitrogenase iron protein (P71156)
- Mesorhizobium japonicum (strain LMG 29417 / CECT 9101 / MAFF 303099) (Mesorhizobium loti (strain MAFF 303099)): nifH, Nitrogenase iron protein (Q98AP7; by sequence model)
- Methanobacterium ivanovii: nifH2, Nitrogenase iron protein 2 (P08624); nifH1, Nitrogenase iron protein 1 (P51602); nifD, Nitrogenase molybdenum-iron protein alpha chain (P51605)
- Methanocaldococcus jannaschii (strain ATCC 43067 / DSM 2661 / JAL-1 / JCM 10045 / NBRC 100440) (Methanococcus jannaschii): nifH, Nitrogenase iron protein (Q58289)
- Methanocella arvoryzae (strain DSM 22066 / NBRC 105507 / MRE50): nifH, Nitrogenase iron protein (Q0W443; by sequence model)
- Methanococcus maripaludis (Methanococcus deltae): nifD, Nitrogenase molybdenum-iron protein alpha chain (P0CW50); nifK, Nitrogenase molybdenum-iron protein beta chain (P0CW52); nifH, Nitrogenase iron protein (P0CW56)
- Methanococcus maripaludis (strain DSM 14266 / JCM 13030 / NBRC 101832 / S2 / LL): nifD, Nitrogenase molybdenum-iron protein alpha chain (P0CW51); nifK, Nitrogenase molybdenum-iron protein beta chain (P0CW53); nifH, Nitrogenase iron protein (P0CW57)
- Methanococcus voltae: nifH, Nitrogenase iron protein (P06119)
- Methanoculleus marisnigri (strain ATCC 35101 / DSM 1498 / JR1): nifH, Nitrogenase iron protein (A3CWW3; by sequence model)
- Methanosarcina barkeri: nifK2, Nitrogenase molybdenum-iron protein beta chain (P51754); nifH1, Nitrogenase iron protein 1 (P54799); nifH2, Nitrogenase iron protein 2 (P54800); nifD2, Nitrogenase molybdenum-iron protein alpha chain (P55170)
- Methanosarcina mazei (strain ATCC BAA-159 / DSM 3647 / Goe1 / Go1 / JCM 11833 / OCM 88) (Methanosarcina frisia): nifH, Nitrogenase iron protein (Q8PYY0; by sequence model)
- Methanospirillum hungatei JF-1 (strain ATCC 27890 / DSM 864 / NBRC 100397 / JF-1): nifH, Nitrogenase iron protein (Q2FUB7; by sequence model)
- Methanothermobacter marburgensis (strain ATCC BAA-927 / DSM 2133 / JCM 14651 / NBRC 100331 / OCM 82 / Marburg) (Methanobacterium thermoautotrophicum): nifK, Nitrogenase molybdenum-iron protein beta chain (P95296); nifH1, Nitrogenase iron protein 1 (Q50785); nifD, Nitrogenase molybdenum-iron protein alpha chain (Q50788)
- Methanothermobacter thermautotrophicus (strain ATCC 29096 / DSM 1053 / JCM 10044 / NBRC 100330 / Delta H) (Methanobacterium thermoautotrophicum): nifH2, Nitrogenase iron protein 2 (O26739); nifH1, Nitrogenase iron protein 1 (O27602); nifD, Nitrogenase molybdenum-iron protein alpha chain (O27605); nifK, Nitrogenase molybdenum-iron protein beta chain (O27606)
- Methanothermococcus thermolithotrophicus (Methanococcus thermolithotrophicus): nifH2, Nitrogenase iron protein 2 (P08625); nifD, Nitrogenase molybdenum-iron protein alpha chain (P20620); nifK, Nitrogenase molybdenum-iron protein beta chain (P20622); nifH1, Nitrogenase iron protein 1 (P25767)
- Methylobacterium nodulans (strain LMG 21967 / CNCM I-2342 / ORS 2060): nifH, Nitrogenase iron protein (B8ITG7; by sequence model)
- Methylobacterium sp. (strain 4-46): nifH, Nitrogenase iron protein (B0UAK2; by sequence model)
- Nostoc commune: nifH, Nitrogenase iron protein (P26250); nifD, Nitrogenase molybdenum-iron protein alpha chain (P52337)
- Nostoc sp. (strain MUN 8820): nifH, Nitrogenase iron protein (P52336)
- Nostoc sp. (strain PCC 6720) (Anabaenopsis circularis): nifH, Nitrogenase iron protein (Q51296)
- Nostoc sp. (strain PCC 7120 / SAG 25.82 / UTEX 2576): nifH2, Nitrogenase iron protein 2 (O30577); nifH1, Nitrogenase iron protein 1 (P00457); nifD, Nitrogenase molybdenum-iron protein alpha chain (P00464); nifK, Nitrogenase molybdenum-iron protein beta chain (P00468)
- Paenibacillus durus (Paenibacillus azotofixans): nifH2, Nitrogenase iron protein 2 (Q9AKT4); nifH1, Nitrogenase iron protein 1 (Q9AKT8)
- Parafrankia sp. (strain EAN1pec): nifH, Nitrogenase iron protein (A8L2C4; by sequence model)
- Pectobacterium atrosepticum (strain SCRI 1043 / ATCC BAA-672) (Erwinia carotovora subsp. atroseptica): nifH, Nitrogenase iron protein (Q6D2Y8; by sequence model)
- Pelodictyon phaeoclathratiforme (strain DSM 5477 / BU-1): nifH, Nitrogenase iron protein (B4SC59; by sequence model)
- Prosthecochloris aestuarii (strain DSM 271 / SK 413): nifH, Nitrogenase iron protein (B4S9H5; by sequence model)
- Rhizobium etli: nifH, Nitrogenase iron protein (P00462)
- Rhizobium leguminosarum: nifH, Nitrogenase iron protein (P20623)
- Rhizobium leguminosarum bv. trifolii: nifH, Nitrogenase iron protein (P00461); nifD, Nitrogenase molybdenum-iron protein alpha chain (P00465)
- Rhizobium meliloti (strain 1021) (Ensifer meliloti) (Sinorhizobium meliloti): nifH, Nitrogenase iron protein (P00460)
- Rhizobium sp. cowpea (strain IRc78): nifD, Nitrogenase molybdenum-iron protein alpha chain (P06769)
- Rhodobacter capsulatus (Rhodopseudomonas capsulata): nifD, Nitrogenase molybdenum-iron protein alpha chain (P08717); nifH, Nitrogenase iron protein 1 (P0CY95); anfD, Nitrogenase iron-iron protein alpha chain (Q07933); anfG, Nitrogenase iron-iron protein delta chain (Q07934); anfK, Nitrogenase iron-iron protein beta chain (Q07935); anfH, Nitrogenase iron protein 2 (Q07942)
- Rhodobacter capsulatus (strain ATCC BAA-309 / NBRC 16581 / SB1003): nifH, Nitrogenase iron protein 1 (D5ANI3)
- Rhodopseudomonas palustris (strain BisB5): nifH, Nitrogenase iron protein (Q13C78; by sequence model)
- Rhodopseudomonas palustris (strain HaA2): nifH, Nitrogenase iron protein (Q2J1I1; by sequence model)
- Rhodospirillum rubrum: anfG, Nitrogenase iron-iron protein delta chain (O68940); nifH, Nitrogenase iron protein (P22921)
- Rippkaea orientalis (strain PCC 8801 / RF-1) (Cyanothece sp. (strain PCC 8801)): nifH, Nitrogenase iron protein (Q55028); nifD, Nitrogenase molybdenum-iron protein alpha chain (Q55029); nifK, Nitrogenase molybdenum-iron protein beta chain (Q55030)
- Roseiflexus castenholzii (strain DSM 13941 / HLO8): nifH, Nitrogenase iron protein (A7NR80; by sequence model)
- Roseiflexus sp. (strain RS-1): nifH, Nitrogenase iron protein (A5USK5; by sequence model)
- Ruminiclostridium cellobioparum (Clostridium cellobioparum): nifH, Nitrogenase iron protein (Q59270)
- Ruminiclostridium hungatei (Clostridium hungatei): anfD, Nitrogenase iron-iron protein alpha chain (Q46082); anfG, Nitrogenase iron-iron protein delta chain (Q46083); anfK, Nitrogenase iron-iron protein beta chain (Q46084)
- Sinorhizobium fredii (strain NBRC 101917 / NGR234): nifD1, Nitrogenase molybdenum-iron protein alpha chain (P19066); nifK1, Nitrogenase molybdenum-iron protein beta chain (P19067); nifH1, Nitrogenase iron protein (P19068)
- Solidesulfovibrio magneticus (strain ATCC 700980 / DSM 13731 / RS-1) (Desulfovibrio magneticus): nifH, Nitrogenase iron protein (C4XRK2; by sequence model)
- Stutzerimonas stutzeri (strain A1501) (Pseudomonas stutzeri): nifH, Nitrogenase iron protein (A4VJ70; by sequence model)
- Synechococcus sp. (strain JA-2-3B'a(2-13)) (Cyanobacteria bacterium Yellowstone B-Prime): nifH, Nitrogenase iron protein (Q2JP78; by sequence model)
- Synechococcus sp. (strain JA-3-3Ab) (Cyanobacteria bacterium Yellowstone A-Prime): nifH, Nitrogenase iron protein (Q2JTL7; by sequence model)
- Syntrophobacter fumaroxidans (strain DSM 10017 / MPOB): nifH, Nitrogenase iron protein (A0LH11; by sequence model)
- Teredinibacter turnerae (strain ATCC 39867 / T7901): nifH, Nitrogenase iron protein (C5BTB0; by sequence model)
- Tolumonas auensis (strain DSM 9187 / NBRC 110442 / TA 4): nifH, Nitrogenase iron protein (C4LAS5; by sequence model)
- Trichodesmium erythraeum (strain IMS101): nifH, Nitrogenase iron protein (O34106)
- Trichodesmium thiebautii: nifH, Nitrogenase iron protein (P26254)
- Trichormus azollae (Anabaena azollae): nifH, Nitrogenase iron protein (P0A3S2)
- Trichormus variabilis (strain ATCC 29413 / PCC 7937) (Anabaena variabilis): nifH1, Nitrogenase iron protein 1 (P0A3S1); nifH2, Nitrogenase iron protein 2 (Q44484); vnfK, Nitrogenase vanadium-iron protein beta chain (Q57302)
- Wolinella succinogenes (strain ATCC 29543 / DSM 1740 / CCUG 13145 / JCM 31913 / LMG 7466 / NCTC 11488 / FDC 602W) (Vibrio succinogenes): nifH, Nitrogenase iron protein (Q7M8U8; by sequence model)
- Zymomonas mobilis subsp. mobilis (strain ATCC 31821 / ZM4 / CP4): nifH, Nitrogenase iron protein (Q5NLG3; by sequence model)

Literature: PMID:4390523, PMID:10852721, PMID:15382920, PMID:3200830
